References for The Diaxial Diureido Decalin (DDD) Family (TC 2.B.81)

Davis, J.T., P.A. Gale, and R. Quesada. (2020). Advances in anion transport and supramolecular medicinal chemistry. Chem Soc Rev. [Epub: Ahead of Print]
Fiore, M., C. Cossu, V. Capurro, C. Picco, A. Ludovico, M. Mielczarek, I. Carreira-Barral, E. Caci, D. Baroni, R. Quesada, and O. Moran. (2019). Small molecule-facilitated anion transporters in cells for a novel therapeutic approach to cystic fibrosis. Br J Pharmacol 176: 1764-1779.
Hussain, S., P.R. Brotherhood, L.W. Judd, and A.P. Davis. (2011). Diaxial diureido decalins as compact, efficient, and tunable anion transporters. J. Am. Chem. Soc. 133: 1614-1617.
Li, H., H. Valkenier, A.G. Thorne, C.M. Dias, J.A. Cooper, M. Kieffer, N. Busschaert, P.A. Gale, D.N. Sheppard, and A.P. Davis. (2019). Anion carriers as potential treatments for cystic fibrosis: transport in cystic fibrosis cells, and additivity to channel-targeting drugs. Chem Sci 10: 9663-9672.